Type: protein
Organism: Homo sapiens

Curated causal relations that act on it:
GSK3B (Glycogen synthase kinase-3 beta) up-regulates the activity of [this protein] by phosphorylation.
  Evidence (PMID 25860027; Homo sapiens): Phosphorylation of [this protein] by GSK3β Promotes the Release of Rab8 GDP from GDI2.

Regulated entity: DZIP1
Identifier: Q86YF9
Protein name: Cilium assembly protein DZIP1